Hsd17b12, hydroxysteroid (17-beta) dehydrogenase 12 (Rattus norvegicus)
============================================================

Lipid-related gene in the LIPID MAPS Proteome Database (LMP012805). Gene ID 84013. UniProt Q6P7R8.

Alternate names: estradiol 17-beta-dehydrogenase 12; KAR; 17-beta-HSD 12; 3-ketoacyl-CoA reductase; 17-beta-hydroxysteroid dehydrogenase 12; smooth muscle-specific 17 beta-hydroxysteroid dehydrogenase type 3;
Map Location: 3q31
EC Number: 1.1.1.62
Summary: may play a role in steroid metabolism [RGD, Feb 2006]
Catalytic Activity: 17-beta-estradiol + NAD(P)(+) = estrone + NAD(P)H.
Function: Catalyzes the transformation of estrone (E1) into estradiol (E2), suggesting a central role in estrogen formation. Its strong expression in ovary and mammary gland suggest that it may constitute the major enzyme responsible for the conversion of E1 to E2 in females. Also has 3-ketoacyl-CoA reductase activity, reducing both long chain 3-ketoacyl-CoAs and long chain fatty acyl-CoAs, suggesting a role in long fatty acid elongation (By similarity)
Pathway: Lipid metabolism; fatty acid biosynthesis.
Pathway: Steroid biosynthesis; estrogen biosynthesis.
Similarity: Belongs to the short-chain dehydrogenases/reductases (SDR) family. 17-beta-HSD 3 subfamily
Subcellular Location: Endoplasmic reticulum membrane {ECO:0000250}; Multi-pass membrane protein .
KEGG pathways: Biosynthesis of unsaturated fatty acids; Fatty acid biosynthesis, elongation, endoplasmic reticulum; Fatty acid elongation; Fatty acid metabolism; Metabolic pathways; Steroid hormone biosynthesis
Reactome pathways: Fatty Acyl-CoA Biosynthesis; Fatty acid, triacylglycerol, and ketone body metabolism; Metabolism; Metabolism of lipids and lipoproteins; Synthesis of very long-chain fatty acyl-CoAs; Triglyceride Biosynthesis
GO function: estradiol 17-beta-dehydrogenase activity (IEA); heparin binding (IEA)
GO process: estrogen biosynthetic process (IEA); extracellular matrix organization (IEA); fatty acid biosynthetic process (IEA); positive regulation of cell-substrate adhesion (IEA)
GO component: endoplasmic reticulum (IEA); extracellular matrix (IEA); integral component of membrane (IEA)
Domains: Glucose/ribitol dehydrogenase; NAD(P)-binding domain; Short-chain dehydrogenase/reductase SDR; Short-chain dehydrogenase/reductase, conserved site